Integrated identification, qualification and quantification strategy for pharmacokinetic profile study of Guizhi Fuling capsule in healthy volunteers
Integrated identification, qualification and quantification strategy for pharmacokinetic profile study of Guizhi Fuling capsule in healthy volunteers. Yun-Xi Zhong, et al. Sci Rep. 2016;6:31364. PMC4985661, F3

. The metabolic pathway of AMY, CA, GA, PA and PAE in human plasma.
